Type: antibody, approved drug

Targets:
- kinase insert domain receptor [KDR] (antibody, antagonist, selective; pKd 10.3; human; PMID 12917408)
- kinase insert domain receptor [KDR] (antibody, antagonist, selective; pIC50 9.0; human; PMID 12917408)

Ligand: ramucirumab